MNXR112617: R09180

Reaction: 1,6-Dimethoxypyrene (MNXM13856) + R (MNXM6415) = CH3-R (MNXM6205) + 1-Hydroxy-6-methoxypyrene (MNXM9615)
Not balanced or not checked.
Compounds:
- 1,6-Dimethoxypyrene (MNXM13856; chebi:81611), C18H14O2, charge 0, SMILES COC1=CC=C2C=CC3=C(OC)C=CC4=C3C2=C1C=C4
- R (MNXM6415; chebi:8735)
- CH3-R (MNXM6205; chebi:3274)
- 1-Hydroxy-6-methoxypyrene (MNXM9615; chebi:81612), C17H12O2, charge 0, SMILES COC1=CC=C2C=CC3=C(O)C=CC4=C3C2=C1C=C4
EC numbers: 2.1.1.-

The same reaction in each source database:
- KEGG R09180: 1-Hydroxy-6-methoxypyrene + CH3-R <=> 1,6-Dimethoxypyrene + R
- ModelSEED rxn16042 (R09180): CH3-R + 1-Hydroxy-6-methoxypyrene = R + 1,6-Dimethoxypyrene
